EC 4.1.1.39, ribulose-bisphosphate carboxylase (SABIO-RK enzyme)
Other names: ribulose 1,5-bisphosphate carboxylase; 3-phospho-D-glycerate carboxy-lyase (dimerizing; D-ribulose-1,5-bisphosphate-forming); D-ribulose 1,5-diphosphate carboxylase; D-ribulose-1,5-bisphosphate carboxylase; RuBP carboxylase; carboxydismutase; diphosphoribulose carboxylase; ribulose 1,5-bisphosphate carboxylase/oxygenase; ribulose 1,5-diphosphate carboxylase; ribulose 1,5-diphosphate carboxylase/oxygenase; ribulose bisphosphate carboxylase/oxygenase; ribulose diphosphate carboxylase; ribulose diphosphate carboxylase/oxygenase; rubisco; 3-phospho-D-glycerate carboxy-lyase (dimerizing)
Class: Lyases > Carbon-carbon lyases > carboxy-lyases

Reactions measured:
- O2 + D-Ribulose 1,5-bisphosphate <-> Glycerate 3-phosphate + 2-Phosphoglycolate
- H2O + CO2 + D-Ribulose 1,5-bisphosphate <-> 2 3-Phospho-D-glycerate
- O2 + D-Ribulose 1,5-bisphosphate <-> 2-Phosphoglycolate + 3-Phospho-D-glycerate